Candidate Homo sapiens genes, from OCR of the figure and alias matching: FURIN, GBP5, IQGAP1

Caption: Restriction factors acting along the HIV-1 assembly pathway. On the left is pictured the unrestricted assembly of particles with fully cleaved Env. GBP5 and MARCH8 act to reduce particle infectivity through effects on Env, with a reduction in furin-mediated cleavage (GBP5) or disruption of Env trafficking and incorporation (MARCH8). PSGL-1 reduces Env incorporation but also reduces attachment to target cells. IQGAP1 binds to Gag and modulates particle formation, with reduced production of particles upon overexpression. Tetherin acts to prevent the release of fully formed particles, forming a physical tether to the PM and also acting as an innate immune sensor to stimulate signaling leading to NF-κB activation.
Paper: Advances in HIV-1 Assembly. Grigoriy Lerner, et al. Viruses. 2022 Mar;14(3):478. PMC8952333, F6
Pathway figure: Advances in HIV-1 Assembly
